EIF3M: pathway-derived functional interactions
Reactome functional interaction network. Organism: Homo sapiens.

- EIF3M is acted on by [activation, shared input] EIF5.
- EIF3M is functionally linked, without direction, to [same complex, shared input] EIF1AX, EIF2S1, EIF2S2, EIF2S3, EIF4A1, EIF4A2, EIF4B, EIF4E, EIF4G1, EIF4H, FAU, PABPC1, RPL13A, RPS10, RPS11, RPS12, RPS13, RPS14, RPS15, RPS15A, RPS16, RPS17, RPS18, RPS19, RPS2, RPS20, RPS21, RPS23, RPS24, RPS25, RPS26, RPS27, RPS27A, RPS28, RPS29, RPS3, RPS3A, RPS4X, RPS4Y1, RPS5, RPS6, RPS7, RPS8, RPS9, RPSA.
- EIF3M is functionally linked, without direction, to [same complex] EIF3A, EIF3B, EIF3C, EIF3D, EIF3E, EIF3F, EIF3G, EIF3H, EIF3I, EIF3J, EIF3K, EIF3L.